MNXR200496: reaction in the MetaNetX namespace

Reaction: (1S,4R)-4-aminocyclopent-2-ene-1-carboxylate (MNXM1560132) = (1R,4S)-2-azabicyclo[2.2.1]hept-5-en-3-one (MNXM1560135) + H2O (WATER)
Mass and charge balanced.
Compounds:
- (1S,4R)-4-aminocyclopent-2-ene-1-carboxylate (MNXM1560132; metacycM:CPD-26601), C6H9NO2, charge 0, SMILES [NH3+][C@H]1C=C[C@@H](C(=O)[O-])C1
- (1R,4S)-2-azabicyclo[2.2.1]hept-5-en-3-one (MNXM1560135; metacycM:CPD-26604), C6H7NO, charge 0, SMILES O=C1N[C@H]2C=C[C@@H]1C2
- H2O (WATER; mnx:WATER), H2O, charge 0, SMILES [H]O[H]
EC numbers: 3.5.2

The same reaction in each source database:
- MetaCyc RXN-24039: (1R,4S)-2-azabicyclo[2.2.1]hept-5-en-3-one + H2O => (1S,4R)-4-aminocyclopent-2-ene-1-carboxylate
